Zebrafish Cancer Predisposition Models
Zebrafish Cancer Predisposition Models. Kim Kobar, et al. Front Cell Dev Biol. 2021;9:660069. PMC8112447, F4

Overview of the RAS Signaling Pathway. The Ras signaling cascade is stimulated by the binding of a growth factor/cytokine to the appropriate RTK. C-CBL (Casitas B-lineage lymphoma) is an E3 ubiquitin ligase responsible for the ubiquitination of RTKs leading to their internalization and degradation. The activated receptor binds the adaptor proteins GRB2 (growth factor receptor bound protein 2) and SHP2/PTPN11 (protein tyrosine phosphatase non-receptor type 11) and recruits SOS1 (son of sevenless homolog 1). SOS1 facilitates the conversion of RAS from its inactive to active confirmation through the binding of GTP. RAS-GTP activates RAF, PI3K, and adenylate cyclase to cause a signaling cascade. RAF activates MEK which in turn activates ERK. Adenylate cyclase facilitates the production of cAMP which ultimately activates PKA. Activated ERK and PKA are protein kinases that translocate to the nucleus where they phosphorylate and activate transcription factors (TF) which drive the transcription of target genes involved in proliferation, cell growth, and differentiation. PI3K activates AKT which can activate mTOR and inhibit p53, leading to the inhibition of apoptosis. This figure was generated using information from several research articles and reviews (; ; ; ).

Possible Danio rerio genes, matched automatically to the figure's text: cbl, sos1, mtor
Possible Homo sapiens genes, matched automatically to the figure's text: TF, CBL, GRB2, SOS1, HRAS, NF1, MTOR
Possible Mus musculus genes, matched automatically to the figure's text: Cbl, Grb2, Sos1, Hras, Nf1, Mtor
